8-amino-7-oxononanoate synthase (bioF, UniProt B7V486)

Organism: Pseudomonas aeruginosa LESB58
EC: 2.3.1.47

Function
Catalyzes the decarboxylative condensation of pimeloyl-[acyl-carrier protein] and L-alanine to produce 8-amino-7-oxononanoate (AON), [acyl-carrier protein], and carbon dioxide.

Reactions catalysed
a pimeloyl-[acp] + L-Alanine => Carbon dioxide + a holo-[acyl-carrier protein] + 8-amino-7-oxononanoic acid